A human gene variant entry

## Variations
* mutations; OmimVar: 600124

## Networks
* Spliceosome (nt06547)

## Diseases
* Oculopharyngeal muscular dystrophy (H00704)
* Inclusion body myopathy with Paget disease of bone and frontotemporal dementia (H02031)

This variant is HNRNPA2B1 mutation.
KEGG variant 3181v1, Homo sapiens
Type: Loss of function
Gene: HNRNPA2B1  heterogeneous nuclear ribonucleoproteins A2/B1 isoform B1

## References
* Kim HJ et al. Mutations in prion-like domains in hnRNPA2B1 and hnRNPA1 cause multisystem proteinopathy and ALS. Nature 495:467-73 (2013) doi:10.1038/nature11922
* Kim HJ et al. Heterozygous frameshift variants in HNRNPA2B1 cause early-onset oculopharyngeal muscular dystrophy. Nat Commun 13:2306 (2022) doi:10.1038/s41467-022-30015-1
